One subsystem of Kluyveromyces_marxianus-GEM, a genome-scale metabolic model of Kluyveromyces marxianus: 6 reactions and 9 genes.

1. 4-glutathionyl cyclophosphamide hydrolase, EC 2.5.1.18
   aldophosphamide + glutathione => 4-glutathionyl cyclophosphamide + H+ + H2O  (cytoplasm)
   Genes: URE2
   KEGG R08280

2. tamoxifen,NADPH:oxygen oxidoreductase (N-oxide-forming), EC 1.14.13.8
   H+ + NADPH + oxygen + tamoxifen => H2O + NADP(+) + tamoxifen N-oxide  (cytoplasm)
   Genes: FMO1 or YUC8 or fmo1 or fmo1
   KEGG R08266

3. carboxyphosphamide:NADP+ oxidoreductase, EC 1.2.1.5
   aldophosphamide + H2O + NADP(+) <=> carboxyphosphamide + H+ + NADPH  (cytoplasm)
   Genes: ALD2 or ALD4 or ALD5 or ALD6 or aldA
   KEGG R08283

4. carboxyphosphamide:NAD+ oxidoreductase, EC 1.2.1.5
   aldophosphamide + H2O + NAD <=> carboxyphosphamide + H+ + NADH  (cytoplasm)
   Genes: ALD2 or ALD4 or ALD5 or ALD6 or aldA
   KEGG R08282

5. carboxyphosphamide:NAD+ oxidoreductase, EC 1.2.1.5
   aldophosphamide + H2O + NAD <=> carboxyphosphamide + H+ + NADH  (mitochondrion)
   Genes: ALD2 or ALD4 or ALD5 or ALD6 or aldA
   KEGG R08282

6. carboxyphosphamide:NADP+ oxidoreductase, EC 1.2.1.5
   aldophosphamide + H2O + NADP(+) <=> carboxyphosphamide + H+ + NADPH  (mitochondrion)
   Genes: ALD2 or ALD4 or ALD5 or ALD6 or aldA
   KEGG R08283

Genes: URE2, FMO1, YUC8, fmo1, ALD2, ALD4, ALD5, ALD6, aldA

Subsystem: Drug metabolism - cytochrome P450